caffeoylshikimate esterase
KEGG ortholog K18368
Symbol: CSE
EC: 3.1.1.-

## Reactions catalysed
  5-O-Caffeoylshikimic acid + H2O <=> Caffeate + Shikimate (R10701)

## Pathways
  Phenylpropanoid biosynthesis (map00940)
  Metabolic pathways (map01100)
  Biosynthesis of secondary metabolites (map01110)

## Genes in model organisms
  Arabidopsis thaliana (thale cress): LysoPL2, AT1G77420, AT2G39420, AT2G47630, AT3G55180, AT3G62860, AT5G16120
  Oryza sativa japonica (Japanese rice): 4327293, 4327939, 4328684, 4338545, 4348060, 4351922

## References
  Vanholme R et al. Caffeoyl shikimate esterase (CSE) is an enzyme in the lignin biosynthetic pathway in Arabidopsis. Science 341:1103-6 (2013) doi:10.1126/science.1241602
